Pathway figure: Mechanisms of NAMPT protecting liver from high fat diet-induced hepatic steatosis
Paper: Inhibition of NAMPT aggravates high fat diet-induced hepatic steatosis in mice through regulating Sirt1/AMPKα/SREBP1 signaling pathway. Ling-Fang Wang, et al. Lipids Health Dis. 2017;16:82. PMC5408374, F6

Caption: Mechanisms of NAMPT protecting liver from high fat diet-induced hepatic steatosis. NAMPT promotes the production of NAD+ by activating the NAD+ salvage pathway and in turn, the increased NAD+ as a substrate activates Sirt1 signaling pathways, alleviating high fat diet-induced hepatic steatosis in mice. On the one hand, the activation of Sirt1 promotes the deacetylation of SREBP1 in which the inhibition of SREBP1 activity finally results in inhibitions of the expressions of lipogenesis genes including FASN and ACC. On the other hand, Sirt1 directly activates AMPKα which further inhibits SREBP1 activities
